Pathway figure: TNF-R1 signaling pathway
Paper: The Many Roles of Ubiquitin in NF-κB Signaling. Gilles Courtois, et al. Biomedicines. 2018 Jun;6(2):43. PMC6027159, Figure 7
Possible Homo sapiens genes, matched automatically to the figure's text: TNF, ITCH, TAX1BP1, TRADD, TRAF2, SPATA2, OTULIN, CYLD, TAB1, TAB2, TAB3, SHARPIN

Caption: TNF-R1 signaling pathway. Components and mechanisms ensuring signal transduction in this pathway are depicted on the left, with black arrows indicating ubiquitination processes and grey arrows phosphorylation. M1-, K11- and K63-linked polyubiquitination is indicated with yellow, pink and green hexagons, respectively. Components and mechanisms participating in signal shut-off are presented on the right. An induced proteolysis of RIPK1, in addition to its deubiquitination, is indicated although its relevance in NF-κB signaling is uncertain. K48-linked polyubiquitination is indicated with brown hexagons. See text for details.
